Module: 3-Hydroxypropionate bi-cycle
KEGG module M00376
Class: Pathway modules > Energy metabolism > Carbon fixation

## Reaction steps
Step 1: Acetyl-CoA => Malonyl-CoA. ATP + Acetyl-CoA + HCO3- <=> ADP + Orthophosphate + Malonyl-CoA (R00742, EC 6.4.1.2); catalysed by acetyl-CoA carboxylase, biotin carboxylase subunit (accC, K01961), acetyl-CoA carboxylase carboxyl transferase subunit alpha (accA, K01962), acetyl-CoA carboxylase carboxyl transferase subunit beta (accD, K01963), acetyl-CoA carboxylase biotin carboxyl carrier protein (accB, bccP, K02160). Genes: Arabidopsis CAC2, CAC3, accD, BCCP2, CAC1; E. coli accC, accA, accD, accB.
Step 2: Malonyl-CoA => 3-Oxopropanoate. 3-Oxopropanoate + CoA + NADP+ <=> Malonyl-CoA + NADPH + H+ (R00740, EC 1.2.1.75); catalysed by malonyl-CoA reductase / 3-hydroxypropionate dehydrogenase (NADP+) (mcr, K14468).
Step 3: 3-Oxopropanoate => 3-Hydroxypropanoate. 3-Hydroxypropanoate + NADP+ <=> 3-Oxopropanoate + NADPH + H+ (R09289, EC 1.1.1.298, 1.1.1.-); catalysed by malonyl-CoA reductase / 3-hydroxypropionate dehydrogenase (NADP+) (mcr, K14468).
Step 4: 3-Hydroxypropanoate => 3-Hydroxypropionyl-CoA. 3-Hydroxypropionyl-CoA + Diphosphate + AMP <=> 3-Hydroxypropanoate + CoA + ATP (R09286, EC 6.2.1.36); catalysed by acrylyl-CoA reductase (NADPH) / 3-hydroxypropionyl-CoA dehydratase / 3-hydroxypropionyl-CoA synthetase (K14469).
Step 5: 3-Hydroxypropionyl-CoA => Propenoyl-CoA. 3-Hydroxypropionyl-CoA <=> Propenoyl-CoA + H2O (R03045, EC 4.2.1.116, 4.2.1.17, 4.2.1.-); catalysed by acrylyl-CoA reductase (NADPH) / 3-hydroxypropionyl-CoA dehydratase / 3-hydroxypropionyl-CoA synthetase (K14469).
Step 6: Propenoyl-CoA => Propanoyl-CoA. Propanoyl-CoA + NADP+ <=> Propenoyl-CoA + NADPH + H+ (R00919, EC 1.3.1.84, 1.3.1.-); catalysed by acrylyl-CoA reductase (NADPH) / 3-hydroxypropionyl-CoA dehydratase / 3-hydroxypropionyl-CoA synthetase (K14469).
Step 7: Propanoyl-CoA => (S)-Methylmalonyl-CoA. ATP + Propanoyl-CoA + HCO3- <=> ADP + Orthophosphate + (S)-Methylmalonyl-CoA (R01859, EC 6.4.1.3); catalysed by propionyl-CoA carboxylase (K15052).
Step 8: (S)-Methylmalonyl-CoA => (R)-Methylmalonyl-CoA. (R)-Methylmalonyl-CoA <=> (S)-Methylmalonyl-CoA (R02765, EC 5.1.99.1); catalysed by methylmalonyl-CoA/ethylmalonyl-CoA epimerase (MCEE, epi, K05606). Genes: human MCEE.
Step 9: (R)-Methylmalonyl-CoA => Succinyl-CoA. (R)-Methylmalonyl-CoA <=> Succinyl-CoA (R00833, EC 5.4.99.2); catalysed by methylmalonyl-CoA mutase (MUT, K01847), methylmalonyl-CoA mutase, N-terminal domain (mcmA1, K01848), methylmalonyl-CoA mutase, C-terminal domain (mcmA2, K01849). Genes: human MMUT; E. coli scpA.
Step 10: Succinyl-CoA => Succinate. Succinyl-CoA + (S)-Malate <=> Succinate + L-Malyl-CoA (R00406, EC 2.8.3.22); catalysed by succinyl-CoA:(S)-malate CoA-transferase subunit A (smtA1, K14471), succinyl-CoA:(S)-malate CoA-transferase subunit B (smtB, K14472).
Step 11: Succinate => Fumarate. Quinone + Succinate <=> Hydroquinone + Fumarate (R02164, EC 1.3.5.1); catalysed by succinate dehydrogenase flavoprotein subunit (sdhA, frdA, K00239), succinate dehydrogenase iron-sulfur subunit (sdhB, frdB, K00240), succinate dehydrogenase cytochrome b subunit (sdhC, frdC, K00241). Genes: E. coli sdhA, sdhB, sdhC.
Step 12: Fumarate => (S)-Malate. (S)-Malate <=> Fumarate + H2O (R01082, EC 4.2.1.2); catalysed by fumarate hydratase, class II (fumC, FH, K01679). Genes: human FH; budding yeast FUM1; Arabidopsis FUM1, FUM2; E. coli fumC.
Step 13: (S)-Malate => L-Malyl-CoA. Succinyl-CoA + (S)-Malate <=> Succinate + L-Malyl-CoA (R00406, EC 2.8.3.22); catalysed by succinyl-CoA:(S)-malate CoA-transferase subunit A (smtA1, K14471), succinyl-CoA:(S)-malate CoA-transferase subunit B (smtB, K14472).
Step 14: L-Malyl-CoA => Acetyl-CoA + Glyoxylate. L-Malyl-CoA <=> Acetyl-CoA + Glyoxylate (R00473, EC 4.1.3.24); catalysed by malyl-CoA/(S)-citramalyl-CoA lyase (mcl, K08691).
Step 15: From the product of step 6: Propanoyl-CoA => L-erythro-3-Methylmalyl-CoA. Propanoyl-CoA + Glyoxylate <=> L-erythro-3-Methylmalyl-CoA (R00934, EC 4.1.3.24); catalysed by malyl-CoA/(S)-citramalyl-CoA lyase (mcl, K08691).
Step 16: L-erythro-3-Methylmalyl-CoA => 2-Methylfumaryl-CoA. L-erythro-3-Methylmalyl-CoA <=> 2-Methylfumaryl-CoA + H2O (R05076, EC 4.2.1.148); catalysed by 2-methylfumaryl-CoA hydratase (mch, mcd, K14449).
Step 17: 2-Methylfumaryl-CoA => 3-Methylfumaryl-CoA. 2-Methylfumaryl-CoA <=> 3-Methylfumaryl-CoA (R09283, EC 5.4.1.3); catalysed by 2-methylfumaryl-CoA isomerase (mct, K14470).
Step 18: 3-Methylfumaryl-CoA => (3S)-Citramalyl-CoA. 3-Methylfumaryl-CoA + H2O <=> (3S)-Citramalyl-CoA (R09282, EC 4.2.1.153); catalysed by 3-methylfumaryl-CoA hydratase (meh, K09709).
Step 19: (3S)-Citramalyl-CoA => Acetyl-CoA + Pyruvate. (3S)-Citramalyl-CoA <=> Acetyl-CoA + Pyruvate (R00237, EC 4.1.3.25); catalysed by malyl-CoA/(S)-citramalyl-CoA lyase (mcl, K08691).

## Required orthologs, block by block
Step 1: complex of acetyl-CoA carboxylase biotin carboxyl carrier protein (accB, bccP, K02160) + acetyl-CoA carboxylase, biotin carboxylase subunit (accC, K01961) + acetyl-CoA carboxylase carboxyl transferase subunit alpha (accA, K01962) + acetyl-CoA carboxylase carboxyl transferase subunit beta (accD, K01963)
Step 2: malonyl-CoA reductase / 3-hydroxypropionate dehydrogenase (NADP+) (mcr, K14468)
Step 3: acrylyl-CoA reductase (NADPH) / 3-hydroxypropionyl-CoA dehydratase / 3-hydroxypropionyl-CoA synthetase (K14469)
Step 4: propionyl-CoA carboxylase (K15052)
Step 5: methylmalonyl-CoA/ethylmalonyl-CoA epimerase (MCEE, epi, K05606)
Step 6: methylmalonyl-CoA mutase (MUT, K01847) or [complex of methylmalonyl-CoA mutase, N-terminal domain (mcmA1, K01848) + methylmalonyl-CoA mutase, C-terminal domain (mcmA2, K01849)]
Step 7: complex of succinyl-CoA:(S)-malate CoA-transferase subunit A (smtA1, K14471) + succinyl-CoA:(S)-malate CoA-transferase subunit B (smtB, K14472)
Step 8: complex of succinate dehydrogenase flavoprotein subunit (sdhA, frdA, K00239) + succinate dehydrogenase iron-sulfur subunit (sdhB, frdB, K00240) + succinate dehydrogenase cytochrome b subunit (sdhC, frdC, K00241)
Step 9: fumarate hydratase, class II (fumC, FH, K01679)
Step 10: malyl-CoA/(S)-citramalyl-CoA lyase (mcl, K08691)
Step 11: 2-methylfumaryl-CoA hydratase (mch, mcd, K14449)
Step 12: 2-methylfumaryl-CoA isomerase (mct, K14470)
Step 13: 3-methylfumaryl-CoA hydratase (meh, K09709)

## Logical definition
(K02160+K01961+K01962+K01963) K14468 K14469 K15052 K05606 (K01847,K01848+K01849) (K14471+K14472) (K00239+K00240+K00241) K01679 K08691 K14449 K14470 K09709

## Organisms with the complete set
- 5 genomes: Bacteria 5
- Including Roseiflexus sp. RS-1, Roseiflexus castenholzii, Chloroflexus aurantiacus, Chloroflexus aurantiacus Y-400-fl, Chloroflexus aggregans

## Pathways
- Carbon fixation pathways in prokaryotes (map00720)
- Metabolic pathways (map01100)
- Microbial metabolism in diverse environments (map01120)
- Carbon metabolism (map01200)

## Reaction modules
- RM019  Acyl-CoA conversion via dicarboxylate semialdehyde

## Comment
- Organism group: photosynthetic green nonsulfur bacteria

## References
- Zarzycki J et al. Identifying the missing steps of the autotrophic 3-hydroxypropionate CO2 fixation cycle in Chloroflexus aurantiacus. Proc Natl Acad Sci U S A 106:21317-22 (2009) doi:10.1073/pnas.0908356106
- Xin Y et al. Purification, characterization and crystallization of menaquinol:fumarate oxidoreductase from the green filamentous photosynthetic bacterium Chloroflexus aurantiacus. Biochim Biophys Acta 1787:86-96 (2009) doi:10.1016/j.bbabio.2008.11.010
